# probable transcriptional regulator (PA0839)

Organism: Pseudomonas aeruginosa PAO1
Location: Cytoplasmic
Specific function: DNA binding